Pathway figure: AAV expressing an mTOR‐inhibiting siRNA exhibits therapeutic potential in retinal vascular disorders by preserving endothelial integrity
Paper: AAV expressing an mTOR‐inhibiting siRNA exhibits therapeutic potential in retinal vascular disorders by preserving endothelial integrity. Seho Cha, et al. FEBS Open Bio. 2022 Jan;12(1):71-81. PMC8727948, F5
Automatic matches of the figure's words to Homo sapiens gene names (unchecked): VEGFA, VEGFB, VEGFC, VEGFD, PGF, MTOR, RPTOR, KDR, FLT1, FLT4, AKT1, AKT2, AKT3, PIK3CA, PIK3CB, PIK3CD, PIK3CG, PIK3R3, PIK3R4, PIK3R5, PIK3R6, PIK3R1, PIK3R2, MAPKAP1, RICTOR, MLST8, PRKCA

Caption: Schematic diagram of the function of AAV2‐shmTOR. Inhibition of mTOR expression by AAV2‐shmTOR suppresses the proliferation and migration of endothelial cells stimulated by VEGF. mTOR is a major activator in endothelial cells under VEGF stimulation, and inhibition of mTOR by AAV2‐shmTOR blocked the activation of downstream signaling molecules such as S6 and PKCα. Consequently, inhibition of the mTOR pathway affected the cell proliferation and remodeling of the tight junction between endothelial cells.
